Cerebroside (cpd01743) in ModelSEED biochemistry

formula C25H46NO8R, charge 0, mass 489.0; SMILES *C(=O)N[C@@H](CO[C@@H]1O[C@H](CO)[C@H](O)[C@H](O)[C@H]1O)[C@H](O)/C=C/CCCCCCCCCCCCC

Synonyms: 1-O-D-galactopyranosyl-2-N-acylsphingosine; 1-O-beta-D-galactopyranosylceramide; D-Galactosyl-N-acylsphingosine; D-Galactosylceramide; GalC; GalCer; Galactocerebroside; Galactosylceramide

KEGG C02686, G11121; ChEBI 18390

Formed in:
- UDP-galactose + Ceramide <=> UDP + H+ + Cerebroside (rxn01090, EC 2.4.1.47)
- H2O + Digalactosylceramide <=> Galactose + Cerebroside (rxn02822, EC 3.2.1.22)
- H2O + Sulfatide <=> Sulfate + H+ + Cerebroside (rxn06798, EC 3.1.6.1, 3.1.6.8)
- H2O + Digalactosylceramide <=> Galactose + Cerebroside (rxn11587, EC 3.2.1.22)
- H2O + Digalactosylceramide <=> beta D-Galactose + Cerebroside (rxn15444, EC 3.2.1.22)
- H2O + Digalactosylceramide <=> alpha-D-Galactose + Cerebroside (rxn15445, EC 3.2.1.22)
- Cerebroside [inside] <=> Cerebroside [outside] (rxn33002)
- H2O + Ga2-Cer <=> Galactose + Cerebroside (rxn39604)
- UDP-D-galactopyranose + an N-acylsphing-4-enine <=> UDP + H+ + Cerebroside (rxn48807)
- H2O + galactosylceramide-sulfate <=> Sulfate + H+ + Cerebroside (rxn49402)
Consumed in:
- H2O + Cerebroside <=> Galactose + Ceramide (rxn01091, EC 3.2.1.46, 3.2.1.62)
- H2O + Cerebroside <=> Ceramide + beta D-Galactose (rxn02582, EC 3.2.1.46)
- UDP-galactose + Cerebroside <=> UDP + H+ + Digalactosylceramide (rxn02820, EC 2.4.1.-)
- Neu5Ac + Cerebroside <=> H2O + GM4 (rxn02821, EC 3.2.1.18)
- 3-phosphoadenylylsulfate + Cerebroside <=> Adenosine 3-5-bisphosphate + H+ + Sulfatide (rxn06558, EC 2.8.2.11)
- H2O + Cerebroside <=> Ceramide + alpha-D-Galactose (rxn15414, EC 3.2.1.46)
- Cerebroside + N-Acetyl-alpha-neuraminate <=> H2O + GM4 (rxn15442, EC 3.2.1.18)
- Cerebroside + N-Acetyl-beta-neuraminate <=> H2O + GM4 (rxn15443, EC 3.2.1.18)
- UDP-galactose + Cerebroside <=> UDP + Ga2-Cer (rxn39664)
- H2O + Cerebroside <=> Galactose + an N-acylsphing-4-enine (rxn48899)
- 3-phosphoadenylylsulfate + Cerebroside <=> Adenosine 3-5-bisphosphate + H+ + galactosylceramide-sulfate (rxn49361)
- CMP-N-acetylneuraminate + Cerebroside <=> CMP + H+ + GM4 (rxn52473)
- Cerebroside + UDP-D-galactopyranose <=> UDP + H+ + alpha-D-Gal-(1->4)-beta-D-Gal-(1<->1')-Cer(d18:1(4E)) (rxn54789)
- Cholesterol + Cerebroside <=> cholesteryl 3-beta-D-galactoside + an N-acylsphing-4-enine (rxn56883)